EC 2.7.1.127: inositol-trisphosphate 3-kinase (BRENDA) (part 1 of 8)
Reaction: ATP + 1D-myo-inositol 1,4,5-trisphosphate = ADP + 1D-myo-inositol 1,3,4,5-tetrakisphosphate
Class: Transferases > Transferring phosphorus-containing groups > Phosphotransferases with an alcohol group as acceptor
Synonyms: 1D-myo-inositol-trisphosphate 3-kinase, Arg82, ArgRIII, D-myo-inositol 1,4,5-trisphosphate 3-kinase, GsIP3K-A, HsIP3K-A, inositol (1,4,5) trisphosphate 3 kinase B, inositol (1,4,5) trisphosphate 3-kinase, inositol 1,4,5-trisphosphate 3-kinase, inositol 1,4,5-trisphosphate 3-kinase A, inositol 1,4,5-trisphosphate 3-kinase B, inositol 1,4,5-trisphosphate 3-kinase C, inositol 1,4,5-trisphosphate 3-kinases, inositol 1,4,5-trisphosphate kinase, inositol 1,4,5-trisphosphate-3-kinase-A, inositol polyphosphate multikinase, inositol trisphosphate 3-kinase B, inositol(1,4,5)P3 3-kinase, inositol(1,4,5)trisphosphate 3-kinase, inositol(1,4,5)trisphosphate 3-kinases, inositol-1,4,5-trisphosphate 3-kinase, inositol-1,4,5-trisphosphate 3-kinase A, inositol-1,4,5-trisphosphate 3-kinase-A, inositol-1,4,5-trisphosphate-3-kinase, inositol-1,4,5-trisphosphate-3-kinase A, inositol-1,4,5-trisphosphate-3-kinase-A, Ins(1,4,5)P(3) 3-kinase B, Ins(1,4,5)P3 3-kinase, Ins(1,4,5)P3 3-kinase isoform B, Ins(1,4,5)P3 kinase, InsP3 3-kinase, InsP3 3-kinase A, InsP3 3-kinase B, InsP3 3-kinase C, InsP3K, InsP3KB, InsP3Kinase, IP3 3-kinase, IP3-3K, IP3K, IP3K-A, IP3K-B, IP3K-C, IP3K1, IP3K2, IP3KA, IP3KB, IP3KC, IP3kin, Ipk2, IPMK, ITPKA, Itpkb, Itpkc, kinase (phosphorylating), inositol 1,4,5-trisphosphate 3-, More, RnIP3K-C
KEGG pathways: Inositol phosphate metabolism
MetaCyc pathways: 1D-myo-inositol hexakisphosphate biosynthesis I (from Ins(1,4,5)P3); 1D-myo-inositol hexakisphosphate biosynthesis II (mammalian); 1D-myo-inositol hexakisphosphate biosynthesis V (from Ins(1,3,4)P3); D-myo-inositol (1,3,4)-trisphosphate biosynthesis; D-myo-inositol (1,4,5,6)-tetrakisphosphate biosynthesis; D-myo-inositol (3,4,5,6)-tetrakisphosphate biosynthesis

Protein:
- Rattus norvegicus, Xenopus sp., Homo sapiens, Bos taurus, Sus scrofa, Meleagris gallopavo, Cavia porcellus, Calyptocephallela gayi, Drosophila melanogaster, Saccharomyces cerevisiae, Saccharomyces cerevisiae BY4741, Mus musculus, Gallus gallus [Irvine 1986, Lin 1993, Johanson 1988, Lee 1990, Takazawa 1988, Biden 1987, Takazawa 1989a, Takazawa 1989b, Yamaguchi 1988, Yamaguchi 1987, Morris 1987, Kimura 1987, Carrasco 1995, Choi 1997, Shin 1995, Wang 1995, Takazawa 1995, Kwon 2003, Xia 2005, Resnick 2005, Nalaskowski 2006, Stokes 2006, Lloyd-Burton 2007, Miller 2007, Sun 2006]
- further papers [Mayr 2007, Miller 2009, Kim 2009, Jia 2008, Balabin 2016]
- 2 isoenzymes: A and B; Homo sapiens, Rattus norvegicus [Vanweyenberg 1995, Woodring 1997]
- 2-3 days old, isoform B; Rattus norvegicus [Communi 1999]
- 3 isoenzymes: A and B, brain, and high-molecular weight platelet isoenzyme; Homo sapiens [Communi 1994]
- 3 isoenzymes: A, B and C; Homo sapiens [Irvine 2001, Dewaste 2003]
- C75BL/6 mice; Mus musculus, Mus musculus C57BL/6 [Wen 2004]
- adult; Rattus norvegicus, Xenopus laevis [Collin 1998, Hague 1999]
- adult; male sprague-dawley rats; isoenzyme A; Rattus norvegicus [Communi 1997]
- at least 3 isoforms: A, B and C; Mammalia [Irvine 2001]
- isoenzyme A; Rattus norvegicus [Schell 2001]
- isoform B; Homo sapiens [Communi 1999, Brehm 2004]
- isoform C; Rattus norvegicus [Nalaskowski 2003]
- isozyme A; Rattus norvegicus, Homo sapiens [Poinas 2005, Gonzalez 2004, Miller 2004]
- isozyme IP3K-A; Gallus gallus [Mayr 2005]
- isozyme IP3K-A and IP3K-B; Homo sapiens [Mayr 2005]
- isozyme IP3K-C; Rattus norvegicus [Mayr 2005]
- isozymes IP33K-A, IP33K-B, and IP33K-C; Homo sapiens, Rattus norvegicus [Xia 2005]
- male sprague-dawley rats; Rattus norvegicus [Hansen 1986, Takazawa 1990, Takazawa 1988]
- recombinant isoenzyme A overexpressed in CHO cells; Homo sapiens [Communi 1997]
- recombinant isoenzyme B expressed in HeLa cells; Rattus norvegicus [Millard 2000]
- wild-type strain C57BL/6 and enzyme-deficient strain, 3 isozymes IP3-3KA, IP3-3KB, and IP3-3KC; Mus musculus [Hascakova-Bartova 2004]
- A0A0U2TSJ5; Drosophila melanogaster [Dean 2016]
- IP3K1 (Q9VL83), IP3K2 (Q9VYE6) (IP3K1 (Q9VL83): isoform IP3K-1; IP3K2 (Q9VYE6): isoforms IP3K-2); Drosophila melanogaster [Terhzaz 2010]
- Itpka (P17105); Rattus norvegicus [Kim 2009]
- Itpka (P17105) (isoform inositol 1,4,5-trisphosphate 3-kinase A); Rattus norvegicus [Lee 2012]
- Itpka (P17105), Itpkb (P42335), Itpkc (Q80ZG2) (Itpka (P17105): gene Itpka; Itpkb (P42335): gene Itpkb; Itpkc (Q80ZG2): gene Itpkc); Rattus norvegicus [Erneux 2016, Koenig 2015]
- ITPKA (P23677); Homo sapiens [Windhorst 2017]
- ITPKA (P23677) (ITPKA (P23677): isoform inositol-1,4,5-trisphosphate 3-kinase A); Homo sapiens [Windhorst 2009]
- ITPKA (P23677) (gene Itpka); Homo sapiens [Ashour 2015]
- ITPKA (P23677) (isoform inositol-1,4,5-trisphosphate 3-kinase A); Homo sapiens [Windhorst 2012]
- ITPKA (P23677) (isozyme/gene ITPKA); Homo sapiens [Schroeder 2013, Franco-Echevarria 2014]
- ITPKA (P23677), ITPKB (P27987); Homo sapiens [Mayr 2007]
- ITPKA (P23677), ITPKB (P27987), ITPKC (Q96DU7) (ITPKA (P23677): gene Itpka; ITPKB (P27987): gene Itpkb; ITPKC (Q96DU7): gene Itpkc); Homo sapiens [Erneux 2016]
- Itpka (Q8R071); Mus musculus, Mus musculus C57BL/6N [Windhorst 2017, Blechner 2020, Choi 2018, Chung 2016b]
- Itpka (Q8R071) (gene Itpka); Mus musculus, Mus musculus C57BL/6, Mus musculus C57BL/6N [Koester 2016, Chung 2016a]
- Itpkb (B2RXC2) (gene Itpkb); Mus musculus [Pouillon 2013, Stygelbout 2014]
- Itpkb (B2RXC2) (isoform inositol 1,4,5-trisphosphate 3-kinase B); Mus musculus [Marechal 2010]
- Itpkb (B2RXC2), Itpkc (Q7TS72), Itpka (Q8R071) (Itpkb (B2RXC2): gene Itpkb; Itpkc (Q7TS72): gene Itpkc; Itpka (Q8R071): gene Itpka); Mus musculus [Erneux 2016]
- ITPKB (P27987); Homo sapiens [Wei 2016]
- ITPKB (P27987) (gene Itpkb); Homo sapiens [Stygelbout 2014]
- ITPKB (P27987) (isoform inositol-trisphosphate 3-kinase B); Homo sapiens [Nalaskowski 2011]
- Itpkb (P42335) (isoform B; isoform B); Rattus norvegicus [Brehm 2004]
- Itpkc (Q7TS72); Mus musculus [Scoumanne 2016b]
- Itpkc (Q7TS72) (gene Itpkc); Mus musculus [Scoumanne 2016a]
- Itpkc (Q80ZG2); Rattus norvegicus [Mayr 2007]

Reaction and mechanism:
- ATP + 1D-myo-inositol 1,4,5-trisphosphate = ADP + 1D-myo-inositol 1,3,4,5-tetrakisphosphate (catalytic core structure, substrate binding and catalytic mechanism, structure-function realtionship); Rattus norvegicus [Miller 2004]
- ATP + 1D-myo-inositol 1,4,5-trisphosphate = ADP + 1D-myo-inositol 1,3,4,5-tetrakisphosphate (catalytic mechanism involving the 3-hydroxygroup of the substrate, substrate recognition); Rattus norvegicus [Poinas 2005]
- ATP + 1D-myo-inositol 1,4,5-trisphosphate = ADP + 1D-myo-inositol 1,3,4,5-tetrakisphosphate (catalytic mechanism, ATP, substrate and product binding); Homo sapiens [Gonzalez 2004]

Natural substrates and products:
- ITPKA is a bifunctional protein; it phosphorylates Ins(1,4,5)P3 by its kinase activity and cross-links F-actin by its F-actin bundling activity; Homo sapiens [Windhorst 2017]
- isozyme B controls positive selection of T cells and modulates Erk activity, the enzyme is important in Ras signaling which is important for Erk activation, overview; Mus musculus, Mus musculus C57BL/6 [Wen 2004]
- the enzyme might be involved in brain development, memory, and learning; Homo sapiens, Rattus norvegicus [Xia 2005]
- the enzyme might be involved in oxidative damage resistance; Drosophila melanogaster [Xia 2005]
- ATP + 1D-myo-inositol 1,4,5-triphosphate <=> ADP + 1D-myo-inositol 1,3,4,5-tetrakisphosphate; Rattus norvegicus [Mayr 2007]
- ATP + 1D-myo-inositol 1,4,5-trisphosphate -> ADP + 1D-myo-inositol 1,3,4,5-tetrakisphosphate; Homo sapiens, Rattus norvegicus, Gallus gallus, Mus musculus, Mus musculus C57BL/6, Mus musculus C57BL/6N, Drosophila melanogaster [Irvine 2001, Poinas 2005, Mayr 2005, Gonzalez 2004, Wen 2004, Windhorst 2009, Jia 2008, Pouillon 2013, Erneux 2016, Scoumanne 2016a, Schroeder 2013, Franco-Echevarria 2014, Stygelbout 2014, Koester 2016, Ashour 2015, Koenig 2015, Chung 2016a, Scoumanne 2016b, Windhorst 2017, Wei 2016, Dean 2016, Balabin 2016, Blechner 2020, Choi 2018, Chung 2016b]
- ATP + 1D-myo-inositol 1,4,5-trisphosphate -> ADP + 1D-myo-inositol 1,3,4,5-tetrakisphosphate (IP3K isoform C: nucleocytoplasmic shuttling, particular role in nuclear inositol trisphosphate phosphorylation and cellular growth, enzyme seems to function during the intervalls between signaling events, keeps the resting Ins(1,4,5)P3 very low and provides a basal Ins(1,3,4,5)P4 production in the absence of stimulatory signals from the exterior); Rattus norvegicus [Nalaskowski 2003]
- ATP + 1D-myo-inositol 1,4,5-trisphosphate -> ADP + 1D-myo-inositol 1,3,4,5-tetrakisphosphate (IP3K regulates the intracellular level of the 2 second messengers Ins(1,4,5)P3 and Ins(1,3,4,5)P4); Rattus norvegicus [Shin 1995]
- ATP + 1D-myo-inositol 1,4,5-trisphosphate -> ADP + 1D-myo-inositol 1,3,4,5-tetrakisphosphate (InsP3K activity is a determinant of the extent of basal Ras activation in mast cells and of the Ras activation that follows antigenic crosslinking of the FcepsilonRI); Rattus norvegicus [Stokes 2006]
- ATP + 1D-myo-inositol 1,4,5-trisphosphate -> ADP + 1D-myo-inositol 1,3,4,5-tetrakisphosphate (differential expression and regulation of the two enzyme isoforms A and B provides multiple mechanisms for regulating the cytosolic level of inositol 1,4,5-trisphosphate in cells, regulation mechanisms); Rattus norvegicus [Woodring 1997]
- ATP + 1D-myo-inositol 1,4,5-trisphosphate -> ADP + 1D-myo-inositol 1,3,4,5-tetrakisphosphate (enzyme occupies a central position in inositol phosphate metabolism by terminating the Ca2+ mobilizing of InsP3 and by generating InsP4); Rattus norvegicus [Collin 1998]
- ATP + 1D-myo-inositol 1,4,5-trisphosphate -> ADP + 1D-myo-inositol 1,3,4,5-tetrakisphosphate (enzyme phosphorylates the 3'-position of the inositol ring to convert the substrate to the product); Mus musculus [Miller 2009]
- ATP + 1D-myo-inositol 1,4,5-trisphosphate -> ADP + 1D-myo-inositol 1,3,4,5-tetrakisphosphate (important alternative route for inositol 1,4,5-trisphosphate metabolism in skeletal muscle); Calyptocephallela gayi [Carrasco 1995]
- ATP + 1D-myo-inositol 1,4,5-trisphosphate -> ADP + 1D-myo-inositol 1,3,4,5-tetrakisphosphate (inositol 1,4,5-trisphosphate and inositol 1,3,4,5-tetrakisphosphate have separate second messenger roles, perhaps both relating to Ca2+-signaling events); Rattus norvegicus [Hansen 1986]
- ATP + 1D-myo-inositol 1,4,5-trisphosphate -> ADP + 1D-myo-inositol 1,3,4,5-tetrakisphosphate (inositol 1,4,5-trisphosphate is a second messenger); Rattus norvegicus, Homo sapiens, Sus scrofa [Irvine 1986, Lin 1993, Biden 1987, Yamaguchi 1987, Takazawa 1995, Millard 2000, Communi 1999, Woodring 1997, Nalaskowski 2003]
- ATP + 1D-myo-inositol 1,4,5-trisphosphate -> ADP + 1D-myo-inositol 1,3,4,5-tetrakisphosphate (inositol 1,4,5-trisphosphate mobilizes Ca2+ from the intracellular stores of permeabilized cells, enzyme is Ca2+-regulated); Rattus norvegicus [Biden 1987]
- ATP + 1D-myo-inositol 1,4,5-trisphosphate -> ADP + 1D-myo-inositol 1,3,4,5-tetrakisphosphate (inositol phosphate metabolism); Rattus norvegicus, Bos taurus [Shin 1995, Wang 1995, Communi 1997, Millard 2000, Nalaskowski 2003]
- ATP + 1D-myo-inositol 1,4,5-trisphosphate -> ADP + 1D-myo-inositol 1,3,4,5-tetrakisphosphate (inositol tris/tetrakisphosphate pathway); Rattus norvegicus [Irvine 1986]
- ATP + 1D-myo-inositol 1,4,5-trisphosphate -> ADP + 1D-myo-inositol 1,3,4,5-tetrakisphosphate (involved in inositol polyphosphate metabolism); Rattus norvegicus, Xenopus laevis [Hansen 1986, Lee 1990, Takazawa 1995, Hague 1999]
- ATP + 1D-myo-inositol 1,4,5-trisphosphate -> ADP + 1D-myo-inositol 1,3,4,5-tetrakisphosphate (involvement of a calmodulin-dependent protein kinase II-mediated phosphorylation in enzyme regulation, enzyme decreases the Ins(1,4,5)P3 concentration, this second messenger binds to the InsP3 receptor to release Ca2+ from intracellular stores, the activation of enzyme may be involved in the Ca2+-dependent down regulation of the InsP3-mediated Ca2+ release, enzyme may play a key role in regulating signals arising from the phospholipase C-related transduction system); Xenopus laevis [Hague 1999]
- ATP + 1D-myo-inositol 1,4,5-trisphosphate -> ADP + 1D-myo-inositol 1,3,4,5-tetrakisphosphate (isoform B may play a significant role in the regulation of Ins(1,4,5)P3 levels, and consequently in Ca2+ responses following stimulation of cells with Ins(1,4,5)P3-elevating agonists); Rattus norvegicus [Millard 2000]
- ATP + 1D-myo-inositol 1,4,5-trisphosphate -> ADP + 1D-myo-inositol 1,3,4,5-tetrakisphosphate (key enzyme in inositol phosphate signaling pathway); Homo sapiens [Lin 1993]
- ATP + 1D-myo-inositol 1,4,5-trisphosphate -> ADP + 1D-myo-inositol 1,3,4,5-tetrakisphosphate (phosphorylation of IP3 in dentritic spines to produce IP4 is important for modulating the compartmentalization of calcium at synapses, control of calcium signals, the rapid, localized synthesis of IP4 may have complex effects on cytosolic calcium and on the molecular mechanisms that control learning and memory); Rattus norvegicus [Schell 2001]
- ATP + 1D-myo-inositol 1,4,5-trisphosphate -> ADP + 1D-myo-inositol 1,3,4,5-tetrakisphosphate (production of Ins(1,3,4,5)P4 mediated by the kinase Itpkb inhibits store-operated calcium channels and regulates B cell selection and activation); Mus musculus [Miller 2007]
- ATP + 1D-myo-inositol 1,4,5-trisphosphate -> ADP + 1D-myo-inositol 1,3,4,5-tetrakisphosphate (reducing the influx of calcium released from endoplasmic reticulum via IP3 receptor signaling); Mus musculus, Rattus norvegicus [Kim 2009]
- ATP + 1D-myo-inositol 1,4,5-trisphosphate -> ADP + 1D-myo-inositol 1,3,4,5-tetrakisphosphate (regulation mechanism of isoenzyme A in brain involving CaM kinase II-mediated phosphorylation, role of Ins(1,4,5)P3 3-kinase in brain); Homo sapiens, Rattus norvegicus [Communi 1997]
- ATP + 1D-myo-inositol 1,4,5-trisphosphate -> ADP + 1D-myo-inositol 1,3,4,5-tetrakisphosphate (regulatory mechanism of isoenzyme B involving phosphorylation by both protein kinase C and CaM kinase II); Homo sapiens, Rattus norvegicus [Communi 1999]
- ATP + 1D-myo-inositol 1,4,5-trisphosphate -> ADP + 1D-myo-inositol 1,3,4,5-tetrakisphosphate (role in limiting the availability of InsP3 for Ca2+ release in smooth muscle relaxation); Bos taurus [Wang 1995]
- ATP + 1D-myo-inositol 1,4,5-trisphosphate -> ADP + 1D-myo-inositol 1,3,4,5-tetrakisphosphate (role in rapidly metabolizing the pool of Ins(1,4,5)P3 that is generated when phospholipase C-coupled receptors are activated, the product Ins(1,3,4,5)P4 can protect Ins(1,4,5)P3 against hydrolysis and therefore increase its effectiveness, detailed consequences of Ins(1,3,4,5)P4 generation in the cell, all 3 isoenzymes are regulated by calmodulin, 2 isoenzymes are regulated by a Ca2+/calmodulin-dependent protein kinase II); Mammalia [Irvine 2001]
- ATP + 1D-myo-inositol 1,4,5-trisphosphate -> ADP + 1D-myo-inositol 1,3,4,5-tetrakisphosphate (role of the 3 isoforms as direct InsP3 metabolizing enzymes and direct regulators of Ca2+ responses to extracellular signals); Homo sapiens [Dewaste 2003]
- ATP + 1D-myo-inositol 1,4,5-trisphosphate -> ADP + 1D-myo-inositol 1,3,4,5-tetrakisphosphate (target enzyme of cellular regulation, enzyme controls the rate of InsP3 metabolism); Bos taurus [Takazawa 1989b]
- ATP + 1D-myo-inositol 1,4,5-trisphosphate -> ADP + 1D-myo-inositol 1,3,4,5-tetrakisphosphate (the enzyme plays a key role in maintaining Ca2+ homeostasis by regulating the concentrations of 1D-myo-inositol 1,4,5-trisphosphate and 1D-myo-inositol 1,3,4,5-tetrakisphosphate, the enzyme has an important regulatory function in the inositol phosphate metabolism which is important for several cellular functions and signaling, overview); Drosophila melanogaster, Homo sapiens, Rattus norvegicus, Sus scrofa [Xia 2005]
- ATP + 1D-myo-inositol 1,4,5-trisphosphate <=> ADP + 1D-myo-inositol 1,3,4,5-tetrakisphosphate; Gallus gallus, Homo sapiens [Mayr 2007]
- ATP + 1D-myo-inositol 1,4,5-trisphosphate; comment, then products: important regulatory role in inositol phosphate signaling by promoting the formation of additional inositol polyphosphate isomers ADP + 1D-myo-inositol 1,3,4,5-tetrakisphosphate; Rattus norvegicus [Johanson 1988]
- ATP + 1D-myo-inositol 1,4,5-trisphosphate; comment, then products: inositol 1,4,5-trisphosphate is a second messenger ADP + 1D-myo-inositol 1,3,4,5-tetrakisphosphate; Sus scrofa [Yamaguchi 1988]
- ATP + 1D-myo-inositol 1,4,5-trisphosphate; comment, then products: inositol phosphate metabolism ADP + 1D-myo-inositol 1,3,4,5-tetrakisphosphate; Rattus norvegicus [Choi 1997]

References:
[Hansen 1986] Hansen, C.A.; Mah, S.; Williamson, J.R. Formation and metabolism of inositol 1,3,4,5-tetrakisphosphate in liver (1986), J. Biol. Chem., 261, 8100-8103.
[Irvine 1986] Irvine, R.F.; Letcher, A.J.; Heslop, J.P.; Berridge, M.J. The inositol tris/tetrakisphosphate pathway--demonstration of Ins(1,4,5)P3 3-kinase activity in animal tissues (1986), Nature, 320, 631-634.
[Communi 1994] Communi, D.; Vanweyenberg, V.; Erneux, C. Purification and biochemical properties of a high-molecular-mass inositol 1,4,5-trisphosphate 3-kinase isoenzyme in human platelets (1994), Biochem. J., 298, 669-673.
[Lin 1993] Lin, A.; Wallace, R.W.; Barnes, S. Purification and properties of a human platelet inositol 1,4,5-trisphosphate 3-kinase (1993), Arch. Biochem. Biophys., 303, 412-420.
[Johanson 1988] Johanson, R.A.; Hansen, C.A.; Williamson, J.R. Purification of D-myo-inositol 1,4,5-trisphosphate 3-kinase from rat brain (1988), J. Biol. Chem., 263, 7465-7471.
[Lee 1990] Lee, S.Y.; Sim, S.S.; Kim, J.W.; Moon, K.H.; Kim, J.H.; Rhee, S.G. Purification and properties of D-myo-inositol 1,4,5-trisphosphate 3-kinase from rat brain. Susceptibility to calpain (1990), J. Biol. Chem., 265, 9434-9440.
[Takazawa 1990] Takazawa, K.; Lemos, M.; Delvaux, A.; Lejeune, C.; Dumont, J.E.; Erneux, C. Rat brain inositol 1,4,5-trisphosphate 3-kinase. Ca2(+)-sensitivity, purification and antibody production (1990), Biochem. J., 268, 213-217.
[Takazawa 1988] Takazawa, K.; Passareiro, H.; Dumont, J.E.; Erneux, C. Ca2+/calmodulin-sensitive inositol 1,4,5-trisphosphate 3-kinase in rat and bovine brain tissues (1988), Biochem. Biophys. Res. Commun., 153, 632-641.
[Biden 1987] Biden, T.J.; Comte, M.; Cox, J.A.; Wollheim, C.B. Calcium-calmodulin stimulates inositol 1,4,5-trisphosphate kinase activity from insulin-secreting RINm5F cells (1987), J. Biol. Chem., 262, 9437-9440.
[Takazawa 1989a] Takazawa, K.; Erneux, C. Inhibition of inositol 1,4,5-trisphosphate by heparin: basal and Ca2+/calmodulin-stimulated activity (1989), Biochem. J., 261, 1059.
[Takazawa 1989b] Takazawa, K.; Passareiro, H.; Dumont, J.E.; Erneux, C. Purification of bovine brain inositol 1,4,5-trisphosphate 3-kinase. Identification of the enzyme by sodium dodecyl sulphate/polyacrylamide-gel electrophoresis (1989), Biochem. J., 261, 483-488.
[Yamaguchi 1988] Yamaguchi, K.; Hirata, M.; Kuriyama, H. Purification and characterization of inositol 1,4,5-trisphosphate 3-kinase from pig aortic smooth muscle (1988), Biochem. J., 251, 129-134.
[Yamaguchi 1987] Yamaguchi, K.; Hirata, M.; Kuriyama, H. Calmodulin activates inositol 1,4,5-trisphosphate 3-kinase activity in pig aortic smooth muscle (1987), Biochem. J., 244, 787-791.
[Morris 1987] Morris, A.J.; Downes, C.P.; Harden, T.K.; Michell, R.H. Turkey erythrocytes possess a membrane-associated inositol 1,4,5-trisphosphate 3-kinase that is activated by Ca2+ in the presence of calmodulin (1987), Biochem. J., 248, 489-493.
[Kimura 1987] Kimura, Y.; Hirata, M.; Yamaguchi, K.; Koga, T. Activation by calmodulin of inositol-1,4,5-trisphosphate 3-kinase in guinea pig peritoneal macrophages (1987), Arch. Biochem. Biophys., 257, 363-369.
[Collin 1998] Collin, T. Serotonin induces an increase in D-myo-inositol (1,4,5)-trisphosphate 3-kinase activity in rat brainstem slices (1998), Neurosci. Lett., 255, 67-70.
[Carrasco 1995] Carrasco, M.A.; Figueroa, S. Inositol 1,4,5-trisphosphate 3-kinase activity in frog skeletal muscle (1995), Comp. Biochem. Physiol. B, 110, 747-753.
[Choi 1997] Choi, G.; Chang, Y.T.; Chung, S.K.; Choi, K.Y. Molecular interactions of all possible regioisomers of synthetic myo-inositol phosphates with inositol 1,4,5-trisphosphate 3-kinase (1997), Bioorg. Med. Chem. Lett., 7, 2709-2714.
[Shin 1995] Shin, Y.S.; Choi, G.; Choi, K.Y. Overexpression, purification and characterization of inositol 1,4,5-triphosphate 3-kinase from rat brain (1995), Mol. Cells, 5, 348-353.
[Wang 1995] Wang, X.L.; Akhtar, R.A.; Abdel-Latif, A.A. Purification and properties of D-myo-inositol 1,4,5-trisphosphate 3-kinase from bovine iris sphincter smooth muscle: effects of protein phosphorylation in vitro and in intact muscle (1995), Biochem. J., 308, 1009-1016.
[Vanweyenberg 1995] Vanweyenberg, V.; Communi, D.; D'Santos, C.S.; Erneux, C. Tissue- and cell-specific expression of Ins(1,4,5)P3 3-kinase isoenzymes (1995), Biochem. J., 306, 429-435.
[Irvine 2001] Irvine, R.F.; Schell, M.J. Back in the water: The return of the inositol phosphates (2001), Nat. Rev. Mol. Cell Biol., 2, 327-338.
[Takazawa 1995] Takazawa, K.; Go, M.; Endo, T.; Erneux, C.; Onaya, T. Inositol 1,4,5-trisphosphate 3-kinase activity in FRTL-5 cells: regulation of the enzyme activity by TSH (1995), J. Endocrinol., 144, 527-532.
[Hague 1999] Hague, F.; Matifat, F.; Brule, G.; Collin, T. The inositol (1,4,5)-trisphosphate 3-kinase of Xenopus oocyte is activated by CaMKII and involved in the regulation of InsP3-mediated Ca2+ release (1999), FEBS Lett., 449, 71-74.
[Dewaste 2003] Dewaste, V.; Moreau, C.; De Smedt, F.; Bex, F.; De Smedt, H.; Wuytack, F.; Missiaen, L.; Erneux, C. The three isoenzymes of human inositol-1,4,5-trisphosphate 3-kinase show specific intracellular localization but comparable Ca2+ responses on transfection in COS-7 cells (2003), Biochem. J., 374, 41-49.
[Communi 1997] Communi, D.; Vanweyenberg, V.; Erneux, C. D-myo-inositol 1,4,5-trisphosphate 3-kinase A is activated by receptor activation through a calcium:calmodulin-dependent protein kinase II phosphorylation mechanism (1997), EMBO J., 16, 1943-1952.
[Millard 2000] Millard, T.H.; Cullen, P.J.; Banting, G. Effects of elevated expression of inositol 1,4,5-trisphosphate 3-kinase B on Ca2+ homoeostasis in HeLa cells (2000), Biochem. J., 352, 709-715.
[Communi 1999] Communi, D.; Dewaste, V.; Erneux, C. Calcium-calmodulin-dependent protein kinase II and protein kinase C-mediated phosphorylation and activation of D-myo-inositol 1,4, 5-trisphosphate 3-kinase B in astrocytes (1999), J. Biol. Chem., 274, 14734-14742.
[Woodring 1997] Woodring, P.J.; Garrison, J.C. Expression, purification, and regulation of two isoforms of the inositol 1,4,5-trisphosphate 3-kinase (1997), J. Biol. Chem., 272, 30447-30454.
[Schell 2001] Schell, M.J.; Erneux, C.; Irvine, R.F. Inositol 1,4,5-trisphosphate 3-kinase A associates with F-actin and dendritic spines via its N terminus (2001), J. Biol. Chem., 276, 37537-37546.
[Nalaskowski 2003] Nalaskowski, M.M.; Bertsch, U.; Fanick, W.; Stockebrand, M.C.; Schmale, H.; Mayr, G.W. Rat inositol 1,4,5-trisphosphate 3-kinase C is enzymatically specialized for basal cellular inositol trisphosphate phosphorylation and shuttles actively between nucleus and cytoplasm (2003), J. Biol. Chem., 278, 19765-19776.
[Hascakova-Bartova 2004] Hascakova-Bartova, R.; Pouillon, V.; Dewaste, V.; Moreau, C.; Jacques, C.; Banting, G.; Schurmans, S.; Erneux, C. Identification and subcellular distribution of endogenous Ins(1,4,5)P(3) 3-kinase B in mouse tissues (2004), Biochem. Biophys. Res. Commun., 323, 920-925.
[Brehm 2004] Brehm, M.A.; Schreiber, I.; Bertsch, U.; Wegner, A.; Mayr, G.W. Identification of the actin-binding domain of Ins(1,4,5)P3 3-kinase isoform B (IP3K-B) (2004), Biochem. J., 382, 353-362.
[Kwon 2003] Kwon, Y.U.; Im, J.; Choi, G.; Kim, Y.S.; Choi, K.Y.; Chung, S.K. Synthesis of three enantiomeric pairs of scyllo-inositol phosphate and molecular interactions between all possible regioisomers of scyllo-inositol phosphate and inositol 1,4,5-trisphosphate 3-kinase (2003), Bioorg. Med. Chem. Lett., 13, 2981-2984.
[Xia 2005] Xia, H.J.; Yang, G. Inositol 1,4,5-trisphosphate 3-kinases: functions and regulations (2005), Cell Res., 15, 83-91.
[Poinas 2005] Poinas, A.; Backers, K.; Riley, A.M.; Mills, S.J.; Moreau, C.; Potter, B.V.; Erneux, C. Interaction of the catalytic domain of inositol 1,4,5-trisphosphate 3-kinase A with inositol phosphate analogues (2005), Chembiochem, 6, 1449-1457.
[Mayr 2005] Mayr, G.W.; Windhorst, S.; Hillemeier, K. Antiproliferative plant and synthetic polyphenolics are specific inhibitors of vertebrate inositol-1,4,5-trisphosphate 3-kinases and inositol polyphosphate multikinase (2005), J. Biol. Chem., 280, 13229-13240.
[Gonzalez 2004] Gonzalez, B.; Schell, M.J.; Letcher, A.J.; Veprintsev, D.B.; Irvine, R.F.; Williams, R.L. Structure of a human inositol 1,4,5-trisphosphate 3-kinase: substrate binding reveals why it is not a phosphoinositide 3-kinase (2004), Mol. Cell, 15, 689-701.
[Miller 2004] Miller, G.J.; Hurley, J.H. Crystal structure of the catalytic core of inositol 1,4,5-trisphosphate 3-kinase (2004), Mol. Cell, 15, 703-711.
[Wen 2004] Wen, B.G.; Pletcher, M.T.; Warashina, M.; Choe, S.H.; Ziaee, N.; Wiltshire, T.; Sauer, K.; Cooke, M.P. Inositol (1,4,5) trisphosphate 3 kinase B controls positive selection of T cells and modulates Erk activity (2004), Proc. Natl. Acad. Sci. USA, 101, 5604-5609.
[Resnick 2005] Resnick, A.C.; Snowman, A.M.; Kang, B.N.; Hurt, K.J.; Snyder, S.H.; Saiardi, A. Inositol polyphosphate multikinase is a nuclear PI3-kinase with transcriptional regulatory activity (2005), Proc. Natl. Acad. Sci. USA, 102, 12783-12788.
[Nalaskowski 2006] Nalaskowski, M.M.; Windhorst, S.; Stockebrand, M.C.; Mayr, G.W. Subcellular localisation of human inositol 1,4,5-trisphosphate 3-kinase C: species-specific use of alternative export sites for nucleo-cytoplasmic shuttling indicates divergent roles of the catalytic and N-terminal domains (2006), Biol. Chem., 387, 583-593.
[Stokes 2006] Stokes, A.J.; Shimoda, L.M.; Lee, J.W.; Rillero, C.; Chang, Y.; Turner, H. FceRI control of Ras via inositol (1,4,5) trisphosphate 3-kinase and inositol tetrakisphosphate (2006), Cell. Signal., 18, 640-651.
[Lloyd-Burton 2007] Lloyd-Burton, S.M.; Yu, J.C.; Irvine, R.F.; Schell, M.J. Regulation of inositol 1,4,5-trisphosphate 3-kinases by calcium and localization in cells (2007), J. Biol. Chem., 282, 9526-9535.
[Miller 2007] Miller, A.T.; Sandberg, M.; Huang, Y.H.; Young, M.; Sutton, S.; Sauer, K.; Cooke, M.P. Production of Ins(1,3,4,5)P4 mediated by the kinase Itpkb inhibits store-operated calcium channels and regulates B cell selection and activation [Erratum to document cited in CA146:460525] (2007), Nat. Immunol., 8, 780.
[Sun 2006] Sun, W.; Kang, Y.; Kim, I.H.; Kim, E.H.; Rhyu, I.J.; Kim, H.; Kim, H. Inhibition of rat brain inositol 1,4,5-trisphosphate 3-kinase A expression by kainic acid (2006), Neurosci. Lett., 392, 181-186.
[Mayr 2007] Mayr, G.W.; Windhorst, S.; Hillemeier, K. Antiproliferative plant and synthetic polyphenolics are specific inhibitors of vertebrate inositol-1,4,5-trisphosphate 3-kinases and inositol polyphosphate multikinase. [Erratum to document cited in CA143:003106] (2007), J. Biol. Chem., 282, 35424.
[Windhorst 2009] Windhorst, S.; Fliegert, R.; Blechner, C.; Mollmann, K.; Hosseini, Z.; Gunther, T.; Eiben, M.; Chang, L.; Lin, H.Y.; Fanick, W.; Schumacher, U.; Brandt, B.; Mayr, G.W. Inositol-1,4,5-trisphosphate-3-kinase-A is a new cell motility-promoting protein that increases the metastatic potential of tumour cells by two functional activities (2009), J. Biol. Chem., 285, 5541-5554.
[Miller 2009] Miller, A.T.; Beisner, D.R.; Liu, D.; Cooke, M.P. Inositol 1,4,5-trisphosphate 3-kinase B is a negative regulator of BCR signaling that controls B cell selection and tolerance induction (2009), J. Immunol., 182, 4696-4704.
[Kim 2009] Kim, I.H.; Park, S.K.; Hong, S.T.; Jo, Y.S.; Kim, E.J.; Park, E.H.; Han, S.B.; Shin, H.S.; Sun, W.; Kim, H.T.; Soderling, S.H.; Kim, H. Inositol 1,4,5-trisphosphate 3-kinase a functions as a scaffold for synaptic Rac signaling (2009), J. Neurosci., 29, 14039-14049.
[Jia 2008] Jia, Y.; Loison, F.; Hattori, H.; Li, Y.; Erneux, C.; Park, S.Y.; Gao, C.; Chai, L.; Silberstein, L.E.; Schurmans, S.; Luo, H.R. Inositol trisphosphate 3-kinase B (InsP3KB) as a physiological modulator of myelopoiesis (2008), Proc. Natl. Acad. Sci. USA, 105, 4739-4744.
[Terhzaz 2010] Terhzaz, S.; Finlayson, A.J.; Stirrat, L.; Yang, J.; Tricoire, H.; Woods, D.J.; Dow, J.A.; Davies, S.A. Cell-specific inositol 1,4,5 trisphosphate 3-kinase mediates epithelial cell apoptosis in response to oxidative stress in Drosophila (2010), Cell. Signal., 22, 737-748.
[Windhorst 2012] Windhorst, S.; Minge, D.; Baehring, R.; Hueser, S.; Schob, C.; Blechner, C.; Lin, H.Y.; Mayr, G.W.; Kindler, S. Inositol-1,4,5-trisphosphate 3-kinase A regulates dendritic morphology and shapes synaptic Ca2+ transients (2012), Cell. Signal., 24, 750-757.
[Marechal 2010] Marechal, Y.; Queant, S.; Polizzi, S.; Pouillon, V.; Schurmans, S. Inositol 1,4,5-trisphosphate 3-kinase B controls survival and prevents anergy in B cells (2010), Immunobiology, 216, 103-109.
[Nalaskowski 2011] Nalaskowski, M.M.; Fliegert, R.; Ernst, O.; Brehm, M.A.; Fanick, W.; Windhorst, S.; Lin, H.; Giehler, S.; Hein, J.; Lin, Y.N.; Mayr, G.W. Human inositol 1,4,5-trisphosphate 3-kinase isoform B (IP3KB) is a nucleocytoplasmic shuttling protein specifically enriched at cortical actin filaments and at invaginations of the nuclear envelope (2011), J. Biol. Chem., 286, 4500-4510.
[Lee 2012] Lee, D.; Lee, H.W.; Hong, S.; Choi, B.I.; Kim, H.W.; Han, S.B.; Kim, I.H.; Bae, J.Y.; Bae, Y.C.; Rhyu, I.J.; Sun, W.; Kim, H. Inositol 1,4,5-trisphosphate 3-kinase A is a novel microtubule-associated protein: PKA-dependent phosphoregulation of microtubule binding affinity (2012), J. Biol. Chem., 287, 15981-15995.
[Pouillon 2013] Pouillon, V.; Maréchal, Y.; Frippiat, C.; Erneux, C.; Schurmans, S. Inositol 1,4,5-trisphosphate 3-kinase B (Itpkb) controls survival, proliferation and cytokine production in mouse peripheral T cells (2013), Adv. Biol. Regul., 53, 39-50.
[Erneux 2016] Erneux, C.; Ghosh, S.; Koenig, S. Inositol(1,4,5)P3 3-kinase isoenzymes: catalytic properties and importance of targeting to F-actin to understand function (2016), Adv. Biol. Regul., 60, 135-143.
[Scoumanne 2016a] Scoumanne, A.; Molina-Ortiz, P.; Monteyne, D.; Perez-Morga, D.; Erneux, C.; Schurmans, S. Specific expression and function of inositol 1,4,5-trisphosphate 3-kinase C (ITPKC) in wild type and knock-out mice (2016), Adv. Biol. Regul., 62, 1-10.
[Schroeder 2013] Schroeder, D.; Rehbach, C.; Seyffarth, C.; Neuenschwander, M.; Kries, J.V.; Windhorst, S. Identification of a new membrane-permeable inhibitor against inositol-1,4,5-trisphosphate-3-kinase A (2013), Biochem. Biophys. Res. Commun., 439, 228-234.
[Franco-Echevarria 2014] Franco-Echevarria, E.; Banos-Sanz, J.I.; Monterroso, B.; Round, A.; Sanz-Aparicio, J.; Gonzalez, B. A new calmodulin-binding motif for inositol 1,4,5-trisphosphate 3-kinase regulation (2014), Biochem. J., 463, 319-328.
[Stygelbout 2014] Stygelbout, V.; Leroy, K.; Pouillon, V.; Ando, K.; DAmico, E.; Jia, Y.; Luo, H.R.; Duyckaerts, C.; Erneux, C.; Schurmans, S.; Brion, J.P. Inositol trisphosphate 3-kinase B is increased in human Alzheimer brain and exacerbates mouse Alzheimer pathology (2014), Brain, 137, 537-552.
[Koester 2016] Koester, J.D.; Leggewie, B.; Blechner, C.; Brandt, N.; Fester, L.; Rune, G.; Schweizer, M.; Kindler, S.; Windhorst, S. Inositol-1,4,5-trisphosphate-3-kinase-A controls morphology of hippocampal dendritic spines (2016), Cell. Signal., 28, 83-90.
[Ashour 2015] Ashour, D.J.; Pelka, B.; Jaaks, P.; Wundenberg, T.; Blechner, C.; Zobiak, B.; Failla, A.V.; Windhorst, S. The catalytic domain of inositol-1,4,5-trisphosphate 3-kinase-a contributes to ITPKA-induced modulation of F-actin (2015), Cytoskeleton (Hoboken), 72, 93-100.
[Koenig 2015] Koenig, S.; Moreau, C.; Dupont, G.; Scoumanne, A.; Erneux, C. Regulation of NGF-driven neurite outgrowth by Ins(1,4,5)P3 kinase is specifically associated with the two isoenzymes Itpka and Itpkb in a model of PC12 cells (2015), FEBS J., 282, 2553-2569.
[Chung 2016a] Chung, S.; Kim, I.H.; Lee, D.; Park, K.; Kim, J.Y.; Lee, Y.K.; Kim, E.J.; Lee, H.W.; Choi, J.S.; Son, G.H.; Sun, W.; Shin, K.S.; Kim, H. The role of inositol 1,4,5-trisphosphate 3-kinase A in regulating emotional behavior and amygdala function (2016), Sci. Rep., 6, 23757.
[Scoumanne 2016b] Scoumanne, A.; Molina-Ortiz, P.; Monteyne, D.; Perez-Morga, D.; Erneux, C.; Schurmans, S. Specific expression and function of inositol 1,4,5-trisphosphate 3-kinase C (ITPKC) in wild type and knock-out mice (2016), Adv. Biol. Regul., 62, 1-10 .
[Windhorst 2017] Windhorst, S.; Song, K.; Gazdar, A.F. Inositol-1,4,5-trisphosphate 3-kinase-A (ITPKA) is frequently over-expressed and functions as an oncogene in several tumor types (2017), Biochem. Pharmacol., 137, 1-9 .
[Wei 2016] Wei, R.; Cao, G.; Deng, Z.; Su, J.; Cai, L. miR-140-5p attenuates chemotherapeutic drug-induced cell death by regulating autophagy through inositol 1,4,5-trisphosphate kinase 2 (IP3k2) in human osteosarcoma cells (2016), Biosci. Rep., 36, art:e00392 .
[Dean 2016] Dean, D.; Maroja, L.; Cottrill, S.; Bomkamp, B.; Westervelt, K.; Deitcher, D. The wavy mutation maps to the inositol 1,4,5-Trisphosphate 3-Kinase 2 (IP3K2) gene of drosophila and interacts with IP3R to affect wing development (2016), G3 (Bethesda), 6, 299-310 .
[Balabin 2016] Balabin, F.A.; Sveshnikova, A.N. Computational biology analysis of platelet signaling reveals roles of feedbacks through phospholipase C and inositol 1,4,5-trisphosphate 3-kinase in controlling amplitude and duration of calcium oscillations (2016), Mathr. Biosci., 276, 67-74 .
[Blechner 2020] Blechner, C.; Becker, L.; Fuchs, H.; Rathkolb, B.; Prehn, C.; Adler, T.; Calzada-Wack, J.; Garrett, L.; Gailus-Durner, V.; Morellini, F.; Conrad, S.; Hoelter, S.M.; Wolf, E.; Klopstock, T.; Adamski, J.; Busch, D.; de Angelis, M.H.; Schmeisser, M.J.; Windhorst, S. Physiological relevance of the neuronal isoform of inositol-1,4,5-trisphosphate 3-kinases in mice (2020), Neurosci. Lett., 735, 135206 .
[Choi 2018] Choi, B.; Lee, H.W.; Mo, S.; Kim, J.Y.; Kim, H.W.; Rhyu, I.J.; Hong, E.; Lee, Y.K.; Choi, J.S.; Kim, C.H.; Kim, H. Inositol 1,4,5-trisphosphate 3-kinase A overexpressed in mouse forebrain modulates synaptic transmission and mGluR-LTD of CA1 pyramidal neurons (2018), PLoS ONE, 13, e0193859 .
[Chung 2016b] Chung, S.; Kim, I.H.; Lee, D.; Park, K.; Kim, J.Y.; Lee, Y.K.; Kim, E.J.; Lee, H.W.; Choi, J.S.; Son, G.H.; Sun, W.; Shin, K.S.; Kim, H. The role of inositol 1,4,5-trisphosphate 3-kinase A in regulating emotional behavior and amygdala function (2016), Sci. Rep., 6, 23757 .